Functional roles, each with the reactions it catalyses.

Ferrous iron transport protein B
  rxn05555: H2O [inside] + ATP [inside] + Fe+2 [outside] => ADP [inside] + Phosphate [inside] + H+ [inside] + Fe+2 [inside]
Magnesium and cobalt transport protein CorA
  rxn05616: Mg [inside] <=> Mg [outside]
  rxn10474: Co2+ [inside] <=> Co2+ [outside]

These steps belong to the SEED subsystem Campylobacter Iron Metabolism.
Class: Virulence > Iron Scavenging Mechanisms